Fluoxastrobin: biotransformation pathway (enviPath, EAWAG-SOIL)

[methoxyiminotolyl-ring-UL-14C] fluoxastrobin and [pyrimidine-2-14C] fluoxastrobin. Fluoxastrobin was shown to be slowly degraded in soil under aerobic conditions to the final degradation product CO2. For the [methoxyiminotolyl-ring UL-14C] fluoxastrobin the following degradation was seen in four different soils. For [pyrimidine-2-14C] fluoxastrobin the following degradation was seen in two different soils. Mineralisation appears to be more rapid with the higher organic carbon (oc%) soils. Greater mineralisation of the pyrimidine label was apparent compared to the methoxyiminotolyl label (4-34% compared to 0.7-10% respectively for the Byromville loamy sand and the Hoefchen silt). Three metabolites were identified in the soil extracts along with the parent compound and 14CO2. These were the major metabolite HEC 5725-E-des-chlorophenyl (M48-E) and the minor metabolites HEC 5725-E-hydroxyphenyl (M02-E) and HEC 5725-amide (%AR) are as follows: M02-E at 4.5%; M38 at 1.4% and M48-E at 32.2%. Fluoxastrobin was mainly metabolised to M48-E by cleavage of the chlorophenyl moiety, whilst M02-E and M38 were formed by hydroxylation of the chlorophenyl moiety or cleavage of the dioxazin ring respectively.